MNXR120677: lipoate--protein ligase

Reaction: diphosphate + H(+) + AMP + a [lipoyl-carrier protein]-N6-[(R)-lipoyl]-L-lysine = (R)-lipoate + a [lipoyl-carrier protein]-L-lysine + ATP
Mass and charge balanced.
Compounds:
- diphosphate (MNXM11; chebi:33019), HO7P2, charge -3, SMILES [H]OP(=O)([O-])OP(=O)([O-])[O-]
- H(+) (MNXM1; mnx:PROTON), H, charge 1, SMILES [H+]
- AMP (MNXM728294; chebi:456215), C10H12N5O7P, charge -2, SMILES NC1=NC=NC2=C1N=CN2[C@@H]1O[C@H](COP(=O)([O-])[O-])[C@@H](O)[C@H]1O
- a [lipoyl-carrier protein]-N6-[(R)-lipoyl]-L-lysine (MNXM741252; metacycM:Lipoyl-Protein-N6-lipoyllysine), C14H24N2O2S2*2, charge 0, SMILES [*]N[C@@H](CCCCNC(=O)CCCC[C@H]1CCSS1)C([*])=O
- (R)-lipoate (MNXM1371179; chebi:83088), C8H13O2S2, charge -1, SMILES O=C([O-])CCCC[C@@H]1CCSS1
- a [lipoyl-carrier protein]-L-lysine (MNXM146358; metacycM:Lipoyl-Protein-L-Lysine), C6H13N2O*2, charge 1, SMILES [*]N[C@@H](CCCC[NH3+])C([*])=O
- ATP (MNXM3; chebi:30616), C10H12N5O13P3, charge -4, SMILES NC1=NC=NC2=C1N=CN2[C@@H]1O[C@H](COP(=O)([O-])OP(=O)([O-])OP(=O)([O-])[O-])[C@@H](O)[C@H]1O
EC numbers: 6.3.1.20 (lipoate--protein ligase)

The same reaction in each source database:
- MetaCyc RXN-17127: a [lipoyl-carrier protein]-L-lysine + (R)-lipoate + ATP => a [lipoyl-carrier protein]-N6-[(R)-lipoyl]-L-lysine + AMP + diphosphate + H+
